The role of 12- and 15-LO in adipose tissue in the obese state
12- and 15-Lipoxygenases in Adipose Tissue Inflammation. Banumathi K. Cole, et al. Prostaglandins Other Lipid Mediat. ;0:84-92. PMC3526691, Figure 1

The role of 12- and 15-LO in adipose tissue in the obese state. Excess consumption of energy demands an increased nutrient storage capacity of adipocytes in white adipose tissue (WAT). As a result, adipocytes become hypertrophic and stressed, leading to dysfunction marked by ensuing inflammation. Expression of pro-inflammatory cytokines, lipocalin-2 (LCN2), renin angiotensin system (RAS) markers, and ER stress markers by these stressed adipocytes and stromal vascular fraction (SVF) of the WAT leads to chronic leukocyte-type 12-LO (12/15-LO) activation in the adipocyte and SVF and subsequent generation of pro-inflammatory lipid metabolites, such as 12(S)-HETE and 15(S)-HETE. 12/15-LO activity promotes further amplification of pro-inflammatory pathways, in particular the interleukin-12 (IL-12) pathway. This inflamed fat promotes the recruitment of macrophages and other inflammatory cells into the fat bed, further propagating the inflammatory autocrine cascade. In addition, WAT exerts paracrine and endocrine pro-inflammatory effects through secreted cytokines on various organ systems, including the pancreas, liver, and vasculature, leading to metabolic decline.

Automatic matches of the figure's words to Homo sapiens gene names (unchecked): HRAS, KRAS, NRAS, IL12B, LCN2, IL12A
